Pathway figure: Mitochondria as a Cellular Hub in Infection and Inflammation
Paper: Mitochondria as a Cellular Hub in Infection and Inflammation. Pauline Andrieux, et al. Int J Mol Sci. 2021 Nov;22(21):11338. PMC8583510, F5
Candidate Homo sapiens genes, from OCR of the figure and alias matching: IL18, GSDMD, TLR1, TLR2, TLR4, MST1, NLRP3, TLR3, TLR8, TLR9, TLR7, MYD88, DHX58, TRAF6, ECSIT, IRF7, IRF3, MAVS, TRAF3, TANK
Candidate Mus musculus genes, from OCR of the figure and alias matching: Il18, Gsdmd, Tlr1, Tlr2, Tlr4, Mst1, Nlrp3, Tlr3, Tlr8, Tlr9, Tlr7, Myd88, Dhx58, Traf6, Ecsit, Rig1, Irf7, Irf3, Mavs, Traf3, Tank

Caption: The mitochondria at the center of the RLR, NLR and TLR pathways. The mitochondrion plays an important role in the innate immune response, as it participates in the main pathways involved in the immune response: the TLR, RLR and NLR pathways. The TLR pathway is involved in the antimicrobial response. PAMPs will activate the TLRs. The membrane-spanning TLRs (TLR1, TLR2, TLR4) and endosome-bonded TLRs (TLR3, TLR7, TLR8 and TLR9) are activated and trigger the expression of pro-inflammatory cytokines via the NF-kB pathway. The TLRs activate the kinases Mst1 and Mst2, which activate the GTPase Rac allowing the assembly of the TRAF6-ECSIT complex. The TRAF6 translocates to the mitochondria and binds to ECSIT, forming the TRAF6-ECSIT complex, which lead to an increase in mitochondrial ROS (mtROS) production as well as the proximity of the mitochondria and the phagosome. The bacteria in the phagosome will be destroyed by the action of mtROS. The RLR pathway is involved in antiviral response. Different PAMPs such as dsRNA, ssRNA and 5′-triphosphate (ppp) will activate two cytoplasmic PRRs, RIG-1 and MDA5. These PRR are regulated by DHX58, where DHX58 positively regulates MDA5 and negatively regulates RIG-1. After the interaction with DHX58/RIG1/MDA5, MAVS is activated by recruiting different proteins, such as TRAF3 and TRAF6. The interaction between MAVS and the MFN1 and MFN2 fusion proteins (MFNs) are essential for RLR pathway signaling. TRAF3 will activate the TANK/NEMO/iKKe/TBK complex, which will phosphorylate IRF7 and IRF3 dimers, allowing their translocation into the nucleus and their binding to ISRE sequences at the promoters of type I IFN-regulated genes, while TRAF6 will activate the IKK complex. This complex activates NF-ĸB by phosphorylating its inhibitor IKBα. Once activated, NF-ĸB translocates to the nucleus to induce the expression of pro-inflammatory genes. The NLR pathway is involved in a mechanism for fighting infection and cellular damage. The main complex of this pathway is the NLRP3 inflammasome. The inflammasome is a multiprotein complex containing ASC, pro-caspase 1 and NLRP3. The activation of NLRP3 inflammasome is done both on transcriptional and post translational levels. The first is related to TLR activation and production of pro-IL1b and pro-IL18. The second signal is based on the detection of PAMPs and DAMPs that leads to NLRP3 oligomerization and interaction with ASC. Then, ASC recruits pro-caspase 1 via the CARD domain. Once caspase 1 is activated, it cleaves the pro-IL1b and pro-IL18 which will allow the release of these inflammatory cytokines in the extracellular milieu. In addition, caspase 1 cleaves Gsdmd, which will allow pore creation at the plasma membrane and pyroptosis. In addition, MAVS is also necessary for the recruitment of NLRP3 in mitochondrial membranes. Cardiolipin and mtROS promote the activation of NLRP3 inflammasome.
